Reaction: UDP-N-acetyl-beta-L-quinovosamine (MNXM1094405) = UDP-N-acetyl-beta-L-rhamnosamine (MNXM1094411)
Not balanced or not checked.
Compounds:
- UDP-N-acetyl-beta-L-quinovosamine (MNXM1094405; biggM:udpacblquia)
- UDP-N-acetyl-beta-L-rhamnosamine (MNXM1094411; biggM:udpacrmna)

The same reaction in each source database:
- BiGG: UDP-N-acetyl-beta-L-quinovosamine = UDP-N-acetyl-beta-L-rhamnosamine

Names: UDP-N-acetyl-beta-L-rhamnosamine 2-epimerase

Source identifiers: BiGG UDPACRMNE
MetaNetX MNXR163187
